Regulon: tcrX regulon
Species: Mycobacterium tuberculosis H37Rv
Database: CoryneRegNet 7
Regulator gene: Rv3765c, two component transcriptional regulator TcrX

Activated targets (5):
- gmhA (Rv0113), phosphoheptose isomerase: site GTTTGACTCAGACGATT, experimental (Minch et al. 2015), PMID 25581030
- Rv1986, amino acid transporter: site TGATCGCCGCGATTgG, experimental (Minch et al. 2015), PMID 25581030
- PPE52 (Rv3144c), PPE family protein PPE52: site TGCGATCGAGATGA, experimental (Minch et al. 2015), PMID 25581030
Operon starting at Rv3705A
  - Rv3706c, hypothetical protein: site ATGTAGCAGCTGTGAGCGCGC and ATGTAGCAGCTGTGAGCGCGC, experimental (Minch et al. 2015), PMID 25581030
Operon starting at Rv3764c
  - tcrX (Rv3765c), two component transcriptional regulator TcrX: site TTGTGCTCGACGTGAT, experimental (Minch et al. 2015), PMID 25581030

Repressed targets (2):
- Rv0095c, hypothetical protein: site AGTGACACAAGGGAT, experimental (Minch et al. 2015), PMID 25581030
- esxR (Rv3019c), ESAT-6 like protein EsxR: experimental (Minch et al. 2015), PMID 25581030
